Transferred to 3.5.99.13
EC 4.3.3.2
Class: Lyases > Carbon-nitrogen lyases > Amine-lyases

Comment:
* Transferred entry: strictosidine synthase. Now EC 3.5.99.13, strictosidine synthase

History:
* EC 4.3.3.2 created 1990, deleted 2024
